Pathway: L-arginine biosynthesis
Organism: Stutzerimonas stutzeri (Pseudomonas stutzeri)

Class: Amino-acid biosynthesis

Sub-pathway: carbamoyl phosphate from bicarbonate
Step 1 of 1: Carbamoyl phosphate synthase small chain, gene carA, UniProt P38099, EC 6.3.5.5
  hydrogencarbonate + L-glutamine + 2 ATP + H2O = carbamoyl phosphate + L-glutamate + 2 ADP + phosphate + 2 H(+) [RHEA:18633]
  L-glutamine + H2O = L-glutamate + NH4(+) [RHEA:15889]
  Function: Small subunit of the glutamine-dependent carbamoyl phosphate synthetase (CPSase). CPSase catalyzes the formation of carbamoyl phosphate from the ammonia moiety of glutamine, carbonate, and phosphate donated by ATP, constituting the first step of 2 biosynthetic pathways, one leading to arginine and/or urea and the other to pyrimidine nucleotides. The small subunit (glutamine amidotransferase) binds and cleaves glutamine to supply the large subunit with the substrate ammonia.
  Evidence for the pathway: by sequence model
